Main signaling pathway in rheumatoid arthritis
New Targets and Strategies for Rheumatoid Arthritis: From Signal Transduction to Epigenetic Aspect. Menglin Zhu, et al. Biomolecules. 2023 May;13(5). PMC10216079, F3

The main signaling pathway in rheumatoid arthritis. NF-κB, MAPK, PI3K-AKT, Wnt, and JAK-STAT are the classic pathways in RA.

Automatic matches of the figure's words to Homo sapiens gene names (unchecked): TNF, PDK1, APC, MTOR, CTNNB1
